segmentation clock

Organism: Homo sapiens
Source: BioCarta (as imported by the Pathway Interaction Database) hespathway

Steps (the source gives no order; links and order are inferred where one step's product is used by another):

Step 1: Complex assembly
LRP6 + FRIZZLED (FZD1) -> LRP6/FRIZZLED
Where:
  LRP6/FRIZZLED = complex of LRP6, FRIZZLED (FZD1)
Followed by: step 2

Step 2: Complex assembly
WNT (WNT1) [extracellular region] + LRP6/FRIZZLED -> WNT/LRP6/FRIZZLED
Inhibited by: WIF-1 (WIF1) [extracellular region]
Where:
  WNT/LRP6/FRIZZLED = complex of WNT (WNT1), LRP6, FRIZZLED (FZD1)
Followed by: step 3, step 4

Step 3
DVL (DVL1) -> DVL (DVL1) {active}
Catalysed by: WNT/LRP6/FRIZZLED | CK-II (CSNK2A1)
Inhibited by: NAKED
Where:
  NAKED = any of NKD2, NKD1
Followed by: step 7, step 5

Step 4
DVL (DVL1) -> DVL (DVL1) {active}
Catalysed by: WNT/LRP6/FRIZZLED | CK-1
Inhibited by: NAKED
Where:
  CK-1 = any of CK-1-alpha, CK-1-delta
Followed by: step 7, step 5

Step 5: Complex assembly
AXIN/APC/beta-catenin [cytoplasm] -> AXIN (AXIN1) {active} + beta-catenin (CTNNB1) {active} + activated blood coagulation factor xiv (PROC) {active}
Catalysed by: GSK3-beta (GSK3B) {active}
Inhibited by: DVL (DVL1) {active}
Where:
  AXIN/APC/beta-catenin = complex of activated blood coagulation factor xiv (PROC), beta-catenin (CTNNB1), AXIN (AXIN1)

Step 6: Complex assembly
DELTA/NOTCH/NOTCH -> DELTA/NOTCH/NOTCH(cleaved) [extracellular region] + NEXT
Catalysed by: ADAM17/TACE
Where:
  DELTA/NOTCH/NOTCH = complex of DELTA (DLL1), 2 NOTCH
  DELTA/NOTCH/NOTCH(cleaved) = complex of DELTA (DLL1), 2 NOTCH
Followed by: step 7

Step 7
NEXT -> NICD [cytoplasm]
Catalysed by: gamma-secretase precursor
Inhibited by: LFNG | DVL (DVL1) {active}
Where:
  gamma-secretase precursor = complex of Presenilin 1 (PSEN1)
Followed by: step 8

Step 8: Transport
NICD [cytoplasm] -> NICD [nucleus]
Followed by: step 9, step 10, step 15, step 13

Step 9: Gene expression
Product: LFNG
Activated by: NICD [nucleus]
Followed by: step 7

Step 10: Complex assembly
CSL (RBPJ) + NICD -> NICD/CSL
Location: nucleus
Where:
  NICD/CSL = complex of CSL (RBPJ), NICD
Followed by: step 11

Step 11: Gene expression
Product: HES7
Location: cytoplasm
Activated by: NICD/CSL [nucleus]
Inhibited by: HES7 [nucleus]
Followed by: step 12

Step 12: Transport
HES7 [cytoplasm] -> HES7 [nucleus]
Followed by: step 11

Step 13: Gene expression
Product: HES1
Location: cytoplasm
Activated by: NICD [nucleus]
Inhibited by: HES1 [nucleus]
Followed by: step 14

Step 14: Transport
HES1 [cytoplasm] -> HES1 [nucleus]
Followed by: step 13

Step 15: Gene expression
Product: HEY2
Activated by: NICD [nucleus]

Step 16: Complex assembly
DKK2 + LRP6 + KRM2 (KREMEN2) -> DKK2/LRP6/KRM2
Where:
  DKK2/LRP6/KRM2 = complex of LRP6, KRM2 (KREMEN2), DKK2

Step 17: Complex assembly
LRP6 + DKK1 + KRM2 (KREMEN2) -> DKK1/LRP6/KRM2
Where:
  DKK1/LRP6/KRM2 = complex of LRP6, KRM2 (KREMEN2), DKK1

Members (23): ADAM17, AXIN1, CSNK2A1, CTNNB1, DKK1, DKK2, DLL1, DVL1, FZD1, GSK3B, HES1, HES7, HEY2, KREMEN2, LFNG, LRP6, NKD1, NKD2, PROC, PSEN1, RBPJ, WIF1, WNT1